Ortholog: Vibrio phage endonuclease V N-glycosylase UV repair enzyme
KEGG ortholog K27638

[Functional classification]
KEGG Orthology (KO) > Not Included in Pathway or Brite > Unclassified: genetic information processing > Viral proteins
